Leu-Gly (Homo sapiens): relations recorded in Recon X
Pathway Commons derived these pairs by rule from the database's reactions. Any PMIDs belong to those reactions, and may not test the pair.

Leu-Gly is produced from L-leucine; glycine.
Leu-Gly is used to produce L-leucine; glycine.